Data on one enzyme class from the literature (BRENDA)
Natural substrates and products in Arabidopsis thaliana: S-adenosyl-L-methionine + [histone H3]-L-lysine27 -> S-adenosyl-L-homocysteine + [histone H3]-N6-methyl-L-lysine27 [Jacob 2009]
Substrates and products in Arabidopsis thaliana: isoforms Atxr5 and Atxr6 specifically monomethylate histone H3K27 [Jacob 2009]; S-adenosyl-L-methionine + [histone H3.1]-L-lysine27 -> S-adenosyl-L-homocysteine + [histone H3.1]-N6-methyl-L-lysine27 [Jacob 2014]
Function in Arabidopsis thaliana: physiological function (isoforms ATXR5 and ATXR6 exhibit histone H3K27 monomethyltransferase activity and double mutants have reduced H3K27me1 levels in vivo and show partial heterochromatin decondensation. Mutations in Atxr5 and Atxr6 also lead to transcriptional activation of repressed heterochromatic elements. H3K9me2 and DNA methylation are unaffected in the double mutant) [Jacob 2009]; physiological function (isoforms ATXR5 and ATXR6 interact with RNA metabolism component serrate. Serrate binds to ATXR5/6-regulated transposable elements loci and promotes H3K27me1 accumulation in these regions. Serrate directly enhances ATXR5 enzymatic activity in vitro. Serrate mutation suppresses the transposable elements reactivation and DNA rereplication phenotypes in the Atxr5/Atxr6 mutant through RDR6) [Ma 2018]; physiological function (ATXR6 associates with proliferating cell nuclear antigen PCNA, and PCNA inhibits ATXR6 enzymatic activity. A trio of hydrophobic residues contributes to the binding of the enzyme to the sliding clamp of PCNA. ATXR6 PIP motif participates in the binding of PCNA and two molecules of ATXR6 bind to a trimer of PCNA likely enabling the recruitment of a third protein to the sliding clamp) [Davarinejad 2019]; physiological function (mutation of isoforms ATXR5 and ATXR6 lead to rereplication of specific genomic locations, the vast majority of which correspond to transposons and other repetitive and silent elements of the Arabidopsis genome. These sites also correspond to high levels of H3K27 monomethylation. Mutation of ATXR5 and ATXR6 also causes upregulation of transposon expression and has pleiotropic effects on plant development) [Jacob 2010]; physiological function (mutation of isoforms ATXR5 and ATXR6 lead to rereplication of specific genomic locations, the vast majority of which correspond to transposons and other repetitive and silent elements of the Arabidopsis genome. These sites also correspond to high levels of H3K27 monomethylation. Mutation of ATXR5 and ATXR6 also causes upregulation of transposon expression and has pleiotropic effects on plant development. The PIP motif, PHD and SET domains are all required for ATXR6 activity) [Jacob 2010]; physiological function (ATXR5 selectively methylates the replication-dependent histone H3 variant H3.1. ATXR5 contains a bipartite catalytic domain that specifically reads alanine-31 of H3.1. Variation at position 31 between H3.1 and replication-independent H3.3 is conserved in plants and animals, and threonine-31 in H3.3 is responsible for inhibiting the activity of ATXR5 and its paralog, ATXR6) [Jacob 2014]
Crystal structure in Arabidopsis thaliana: structure of PCNA in complex with ATXR6 PIP motif [Davarinejad 2019]; ATXR5 contains a bipartite catalytic domain composed of nSET and SET. The selectivity pocket and safety belt of ATXR5/6-type H3K27 methyltransferases are responsible for H3.1 preference over H3.3 [Jacob 2014]
Substrates and products in Ricinus communis: S-adenosyl-L-methionine + [histone H3.1 peptide KAARKSAPATVGGK]-L-lysine27 -> S-adenosyl-L-homocysteine + [histone H3.1 peptide KAARK*SAPATVGGK]-N6-methyl-L-lysine27 (peptide corresponds to residues K23-K36) [Bergamin 2017]; S-adenosyl-L-methionine + [histone H3.1]-L-lysine27 -> S-adenosyl-L-homocysteine + [histone H3.1]-N6-methyl-L-lysine27 [Bergamin 2017]
KM in Ricinus communis: 0.0011 mM for [histone H3.1]-L-lysine27 (mutant L49W, pH 8.0, 30°C) [Bergamin 2017]; 0.0015 mM for [histone H3.1]-L-lysine27 (wild-type, pH 8.0, 30°C) [Bergamin 2017]; 0.0019 mM for [histone H3.1]-L-lysine27 (PHD domain deletion mutant, pH 8.0, 30°C) [Bergamin 2017]; 0.016 mM for S-adenosyl-L-methionine (wild-type, pH 8.0, 30°C) [Bergamin 2017]; 0.045 mM for S-adenosyl-L-methionine (mutant L49W, pH 8.0, 30°C) [Bergamin 2017]; 0.192 mM for S-adenosyl-L-methionine (PHD domain deletion mutant, pH 8.0, 30°C) [Bergamin 2017]
kcat in Ricinus communis: 0.0178 s-1 for [histone H3.1]-L-lysine27 (PHD domain deletion mutant, pH 8.0, 30°C) [Bergamin 2017]; 0.0406 s-1 for [histone H3.1]-L-lysine27 (mutant L49W, pH 8.0, 30°C) [Bergamin 2017]; 0.0778 s-1 for [histone H3.1]-L-lysine27 (wild-type, pH 8.0, 30°C) [Bergamin 2017]
kcat/KM in Ricinus communis: 0.08 mM-1 s-1 for S-adenosyl-L-methionine (PHD domain deletion mutant, pH 8.0, 30°C) [Bergamin 2017]; 0.89 mM-1 s-1 for S-adenosyl-L-methionine (mutant L49W, pH 8.0, 30°C) [Bergamin 2017]; 4.86 mM-1 s-1 for S-adenosyl-L-methionine (wild-type, pH 8.0, 30°C) [Bergamin 2017]
Function in Ricinus communis: physiological function (isoform ATXR5 discriminates between histone H3 variants and preferentially methylates K27 on histone H3.1. ATXR5 preferentially methylates the R/F-K*-S/C-G/A-P/C motif with striking preference for hydrophobic and aromatic residues in positions flanking this core of five amino acids. Posttranscriptional modifications of residues neighboring K27 that are typically associated with actively transcribed chromatin are detrimental to ATXR5 activity. The ATXR5 PHD domain employs a narrow binding pocket to selectively recognize unmethylated K4 of histone H3. Deletion or mutation of the PHD domain reduces the catalytic efficiency of ATXR5 up to 58fold) [Bergamin 2017]
Variants in Ricinus communis: L49W (about 5fold decrease in catalytic efficiency) [Bergamin 2017]; deletion or mutation of the PHD domain reduces the catalytic efficiency of ATXR5 up to 58fold [Bergamin 2017]
Crystal structure in Ricinus communis: structure of the PHD domain (residues 23-77) bound to the unmodified histone H3 tail. The domain adopts a canonical crossbraced PHD domain architecture with two loops containing the Cys4-His-Cys3 motif that coordinates two zinc atoms, a double-stranded twisted antiparallel beta-sheet and two short 310 alpha-helices [Bergamin 2017]
Substrates and products in Tetrahymena thermophila: K27Q mutation in variant H3.3 further aggravates the replication stress phenotype of K27Q mutation in canonical H3. H3.3 is a physiologically relevant substrate of TXR1 [Zhao 2017]; S-adenosyl-L-methionine + [histone H3.3]-L-lysine27 -> S-adenosyl-L-homocysteine + [histone H3.3]-N6-methyl-L-lysine27 [Zhao 2017]; S-adenosyl-L-methionine + [histone H3]-L-lysine27 -> S-adenosyl-L-homocysteine + [histone H3]-N6-methyl-L-lysine27 [Zhao 2017]

Enzyme: EC 2.1.1.369: [histone H3]-lysine27 N-methyltransferase.
Synonyms: Arabidopsis trithorax-related protein 5, ARABIDOPSIS TRITHORAX-RELATED PROTEIN5, ARABIDOPSIS TRITHORAX-RELATED PROTEIN6, ATXR5, Atxr6, SET15, SET34, Tetrahymena Trithorax related protein 1, trithorax-related protein 5, trithorax-related protein 6, TXR1
BRENDA pathways: carnitine metabolism
KEGG pathways: Lysine degradation
Protein in Arabidopsis thaliana: ATXR5 (Q8VZJ1), ATXR6 (Q9FNE9) (ATXR6 (Q9FNE9): isoform Atxr6) [Jacob 2009, Ma 2018]; ATXR6 (Q9FNE9) [Davarinejad 2019]; ATXR5 (Q8VZJ1), ATXR6 (Q9FNE9) [Jacob 2010]; ATXR5 (Q8VZJ1) [Jacob 2014]
Names used in Arabidopsis thaliana: ATXR5 [Jacob 2009, Jacob 2010, Jacob 2014]; Atxr6 [Jacob 2009, Jacob 2010]; trithorax-related protein 5 [Jacob 2009]; trithorax-related protein 6 [Jacob 2009]; ARABIDOPSIS TRITHORAX-RELATED PROTEIN5 [Jacob 2010]; ARABIDOPSIS TRITHORAX-RELATED PROTEIN6 [Jacob 2010]; SET15 [Jacob 2010]; SET34 [Jacob 2010]; Arabidopsis trithorax-related protein 5 [Jacob 2014]
Protein in Ricinus communis: ATXR5 (B9RU15) (isoform ATXR5) [Bergamin 2017]
Protein in Tetrahymena thermophila: studied in [Zhao 2017]
Names used in Tetrahymena thermophila: Tetrahymena Trithorax related protein 1 [Zhao 2017]; TXR1 [Zhao 2017]

References:
[Zhao 2017] Zhao, X.; Wang, Y.; Wang, Y.; Liu, Y.; Gao, S. Histone methyltransferase TXR1 is required for both H3 and H3.3 lysine 27 methylation in the well-known ciliated protist Tetrahymena thermophila (2017), Sci. China Life Sci., 60, 264-270 .
[Jacob 2009] Jacob, Y.; Feng, S.; LeBlanc, C.A.; Bernatavichute, Y.V.; Stroud, H.; Cokus, S.; Johnson, L.M.; Pellegrini, M.; Jacobsen, S.E.;Michaels, S.D. ATXR5 and ATXR6 are H3K27 monomethyltransferases required for chromatin structure and gene silencing (2009), Nat. Struct. Mol. Biol., 16, 763-768 .
[Ma 2018] Ma, Z.; Castillo-Gonzalez, C.; Wang, Z.; Sun, D.; Hu, X.; Shen, X.; Potok, M.E.; Zhang, X. Arabidopsis serrate coordinates histone methyltransferases ATXR5/6 and RNA processing factor RDR6 to regulate transposon expression (2018), Dev. Cell, 45, 769-784.e6 .
[Davarinejad 2019] Davarinejad, H.; Joshi, M.; Ait-Hamou, N.; Munro, K.; Couture, J.F. ATXR5/6 forms alternative protein complexes with PCNA and the nucleosome core particle (2019), J. Mol. Biol., 431, 1370-1379 .
[Jacob 2010] Jacob, Y.; Stroud, H.; Leblanc, C.; Feng, S.; Zhuo, L.; Caro, E.; Hassel, C.; Gutierrez, C.; Michaels, S.D.; Jacobsen, S.E. Regulation of heterochromatic DNA replication by histone H3 lysine 27 methyltransferases (2010), Nature, 466, 987-991 .
[Bergamin 2017] Bergamin, E.; Sarvan, S.; Malette, J.; Eram, M.S.; Yeung, S.; Mongeon, V.; Joshi, M.; Brunzelle, J.S.; Michaels, S.D.; Blais, A.; Vedadi, M.; Couture, J.F. Molecular basis for the methylation specificity of ATXR5 for histone H3 (2017), Nucleic Acids Res., 45, 6375-6387 .
[Jacob 2014] Jacob, Y.; Bergamin, E.; Donoghue, M.T.; Mongeon, V.; LeBlanc, C.; Voigt, P.; Underwood, C.J.; Brunzelle, J.S.; Michaels, S.D.; Reinberg, D.; Couture, J.F.; Martienssen, R.A. Selective methylation of histone H3 variant H3.1 regulates heterochromatin replication (2014), Science, 343, 1249-1253 .